MNXR186790: reaction in the MetaNetX namespace

Reaction: Urolithin D + Acceptor + H2O = a reduced two electron carrier + urolithin M5
Not balanced or not checked.

The same reaction in each source database:
- MetaCyc RXN-19223: urolithin M5 + a reduced two electron carrier => urolithin D + H2O + an oxidized electron carrier
- ModelSEED rxn46294: Donor-H2 + urolithin M5 = H2O + Acceptor + urolithin D
